Signaling by Rho GTPases, Miro GTPases and RHOBTB3

Organism: Homo sapiens
Source: Reactome R-HSA-9716542

Parent pathway: Signaling Pathways
Child pathways:
- Miro GTPase Cycle
- Signaling by Rho GTPases
- RHOBTB3 ATPase cycle

RAS-like proteins are small GTP binding proteins characterized structurally by 5 G boxes that are involved in nucleotide binding and hydrolysis. RAS-like proteins are typically active when bound to GTP and inactive when bound to GDP. Conversion between the two states is mediated by effector proteins: among others, GTPase activating proteins (GAPs) enable hydrolysis of bound GTP to form GDP, which remains bound, and guanine nucleotide exchange factors (GEFs) enable exchange of bound GDP for free GTP (intracellular GTP concentrations are typically an order of magnitude higher than GDP concentrations) (reviewed in Tetlow and Tamanoi, 2013).
The human genome includes over 150 members of the RAS superfamily grouped into five main subfamilies: RAS, RHO, ARF, RAB and RAN. These small GTPases affect a wide range of critical processes including gene expression, signal transduction, cell morphology, vesicle and nuclear trafficking, cellular proliferation and motility, among others (reviewed in Tetlow and Tamanoi, 2013).
The RHO family of GTPases is large and diverse, with many of its members considered to be master regulators of actin cytoskeleton, involved in the regulation of cellular processes that depend on dynamic reorganization of the cytoskeleton, including cell migration, cell adhesion, cell division, establishment of cellular polarity and intracellular transport (reviewed in Hodge and Ridley 2016, and Olson 2018).
MIRO proteins and RHOBTB3 protein, sometimes called atypical RHO proteins, show a high degree of overall sequence similarity to members of the five RAS-like subfamilies but diverge in their functions enough to constitute two separate subfamilies (Boureux et al. 2007). MIRO proteins have intrinsically high GTPase activity and do not require GTPase activator proteins (Peters et al. 2018). They play an important role mitochondrial biogenesis, maintenance and organization (reviewed in Birsa et al. 2013). The GTPase domain of RHOBTB3 is divergent from other Ras like superfamily members and displays ATPase activity (Espinosa et al. 2009). RHOBTB3 is involved in CUL3 dependent protein ubiquitination (Berthold et al. 2008; Ji and Rivero 2016), retrograde transport from endosomes to the Golgi apparatus (Espinosa et al. 2009), regulation of the cell cycle and in modulating the adaptive response to hypoxia (Ji and Rivero 2016).
References, PMID: 27314390, 27301673, 25033798, 18298893, 27548350, 30513825, 19490898, 24256248, 17035353

Participating genes (sub-pathways included) (671): AAAS, ABCD3, ABI1, ABI2, ABL1, ABL2, ABR, ACBD5, ACTB, ACTC1, ACTG1, ACTN1, ACTR2, ACTR3, ADD3, AHCTF1, AKAP12, AKAP13, ALDH3A2, ALS2, AMIGO2, ANKFY1, ANKLE2, ANKRD26, ANLN, AR, ARAP1, ARAP2, ARAP3, ARFGAP2, ARFGAP3, ARHGAP1, ARHGAP10, ARHGAP11A, ARHGAP11B, ARHGAP12, ARHGAP15, ARHGAP17, ARHGAP18, ARHGAP19, ARHGAP20, ARHGAP21, ARHGAP22, ARHGAP23, ARHGAP24, ARHGAP25, ARHGAP26, ARHGAP27, ARHGAP28, ARHGAP29, ARHGAP30, ARHGAP31, ARHGAP32, ARHGAP33, ARHGAP35, ARHGAP39, ARHGAP4, ARHGAP40, ARHGAP42, ARHGAP44, ARHGAP45, ARHGAP5, ARHGAP6, ARHGAP8, ARHGAP9, ARHGDIA, ARHGDIB, ARHGDIG, ARHGEF1, ARHGEF10, ARHGEF10L, ARHGEF11, ARHGEF12, ARHGEF15, ARHGEF16, ARHGEF17, ARHGEF18, ARHGEF19, ARHGEF2, ARHGEF25, ARHGEF26, ARHGEF28, ARHGEF3, ARHGEF39, ARHGEF4, ARHGEF40, ARHGEF5, ARHGEF6, ARHGEF7, ARHGEF9, ARL13B, ARMCX3, ARPC1A, ARPC1B, ARPC2, ARPC3, ARPC4, ARPC5, ATP6AP1, AURKB, B9D2, BAIAP2, BAIAP2L1, BAIAP2L2, BASP1, BCAP31, BCR, BIRC5, BLTP3B, BRK1, BTK, BUB1, BUB1B, BUB3, C1QBP, CALM1, CAPZB, CAV1, CAVIN1, CCDC187, CCDC88A, CCNE1, CCP110, CCT2, CCT6A, CCT7, CDC20, CDC25C, CDC37, CDC42, CDC42BPA, CDC42BPB, CDC42EP1, CDC42EP2, CDC42EP3, CDC42EP4, CDC42EP5, CDC42SE2, CDCA8, CDH1, CDKN1B, CENPA, CENPC, CENPE, CENPF, CENPH, CENPI, CENPK, CENPL, CENPM, CENPN, CENPO, CENPP, CENPQ, CENPS, CENPT, CENPU, CEP97, CFL1, CFTR, CHN1, CHN2, CIT, CKAP4, CKAP5, CKB, CLASP1, CLASP2, CLIP1, CLTC, COPS2, COPS4, CPD, CPNE8, CPSF7, CSK, CTNNA1, CTNNB1, CTTN, CUL3, CYBA, CYBB, CYFIP1, CYFIP2, DAAM1, DBN1, DBT, DDRGK1, DDX39B, DDX4, DEF6, DEPDC1B, DIAPH1, DIAPH2, DIAPH3, DLC1, DLG4, DLG5, DNMBP, DOCK1, DOCK10, DOCK11, DOCK2, DOCK3, DOCK4, DOCK5, DOCK6, DOCK7, DOCK8, DOCK9, DSG1, DSG2, DSN1, DSP, DST, DVL1, DVL2, DVL3, DYNC1H1, DYNC1I1, DYNC1I2, DYNC1LI1, DYNC1LI2, DYNLL1, DYNLL2, ECT2, EFHD2, ELMO2, EMC3, EMD, EPHA2, EPSTI1, ERBIN, ERCC6L, ESYT1, EVL, FAF2, FAM135A, FAM13A, FAM13B, FAM169A, FAM91A1, FARP1, FARP2, FERMT2, FGD1, FGD2, FGD3, FGD4, FGD5, FILIP1, FLNA, FLOT1, FLOT2, FMNL1, FMNL2, FMNL3, FNBP1, FNBP1L, FRS2, FRS3, GARRE1, GFOD1, GIT1, GIT2, GJA1, GMIP, GNA13, GOLGA3, GOLGA8R, GOPC, GPS1, GRB2, GRB7, H2AB1, H2AC14, H2AC18, H2AC20, H2AC4, H2AC6, H2AC7, H2AJ, H2AX, H2AZ2, H2BC1, H2BC11, H2BC12, H2BC12L, H2BC13, H2BC14, H2BC15, H2BC17, H2BC21, H2BC26, H2BC3, H2BC4, H2BC5, H2BC9, H3-3A, H3C1, H3C15, H4C1, HGS, HINT2, HMOX2, HNRNPC, HSP90AA1, HSP90AB1, HSPE1, HTR7, IL32, INCENP, IQGAP1, IQGAP2, IQGAP3, ITGB1, ITGB3BP, ITSN1, ITSN2, JAG1, JUP, KALRN, KCTD13, KCTD3, KDM1A, KDM4C, KIDINS220, KIF14, KIF18A, KIF2A, KIF2B, KIF2C, KIF5A, KIF5B, KLC1, KLC2, KLC3, KLC4, KLK2, KLK3, KNL1, KNTC1, KTN1, LAMTOR1, LBR, LCK, LEMD3, LETM1, LIMK1, LIMK2, LIN7B, LMAN1, LMNB1, LRRC1, LRRC41, MACO1, MAD1L1, MAD2L1, MAP3K11, MAPK1, MAPK11, MAPK14, MAPK3, MAPRE1, MCAM, MCF2, MCF2L, MEN1, MFN1, MFN2, MIS12, MOSPD2, MPP7, MRTFA, MSI2, MTMR1, MTR, MTX1, MUC13, MYH10, MYH11, MYH14, MYH9, MYL12B, MYL6, MYL9, MYLK, MYO19, MYO6, MYO9A, MYO9B, NCF1, NCF2, NCF4, NCK1, NCK2, NCKAP1, NCKAP1L, NCKIPSD, NCOA2, NDC80, NDE1, NDEL1, NDUFA5, NDUFS3, NET1, NF2, NGEF, NHS, NIPSNAP2, NISCH, NOX1, NOX3, NOXA1, NOXO1, NSFL1C, NSL1, NUDC, NUF2, NUP107, NUP133, NUP160, NUP37, NUP43, NUP85, NUP98, OBSCN, OCRL, OPHN1, OSBPL11, PAFAH1B1, PAK1, PAK2, PAK3, PAK4, PAK5, PAK6, PARD6A, PARD6B, PCDH7, PDE5A, PDPK1, PEAK1, PFN1, PFN2, PGRMC2, PHIP, PICALM, PIK3C3, PIK3CA, PIK3R1, PIK3R2, PIK3R3, PIK3R4, PIN1, PKN1, PKN2, PKN3, PKP4, PLD1, PLD2, PLEKHG1, PLEKHG2, PLEKHG3, PLEKHG4, PLEKHG4B, PLEKHG5, PLEKHG6, PLIN3, PLK1, PLXNA1, PLXNB1, PLXND1, PMF1, POTEE, PPP1CB, PPP1CC, PPP1R12A, PPP1R12B, PPP1R14A, PPP2CA, PPP2CB, PPP2R1A, PPP2R1B, PPP2R5A, PPP2R5B, PPP2R5C, PPP2R5D, PPP2R5E, PRAG1, PRC1, PREX1, PREX2, PRKCA, PRKCB, PRKCD, PRKCZ, PTK2, PTK2B, PTPN13, RAB7A, RAB9A, RAB9B, RAC1, RAC2, RAC3, RACGAP1, RALBP1, RALGAPA1, RANBP2, RANGAP1, RAP1GDS1, RAPGEF1, RASAL2, RASGRF2, RBBP6, RBMX, RCC2, RHOA, RHOB, RHOBTB1, RHOBTB2, RHOBTB3, RHOC, RHOD, RHOF, RHOG, RHOH, RHOJ, RHOQ, RHOT1, RHOT2, RHOU, RHOV, RHPN1, RHPN2, RND1, RND2, RND3, RNF20, ROCK1, ROCK2, ROPN1, RPS27, RRAS2, RTKN, S100A8, S100A9, SACK1B, SAMM50, SCAI, SCFD1, SCRIB, SEC13, SEH1L, SEMA4F, SENP1, SFN, SGO1, SGO2, SH3BP1, SH3PXD2A, SH3RF1, SHKBP1, SHMT2, SKA1, SKA2, SLC1A5, SLC4A7, SLITRK3, SLITRK5, SLK, SNAP23, SOS1, SOS2, SOWAHC, SPATA13, SPC24, SPC25, SPDL1, SPEN, SPTAN1, SPTBN1, SRC, SRF, SRGAP1, SRGAP2, SRGAP3, SRRM1, STAM, STAM2, STARD13, STARD8, STBD1, STEAP3, STIP1, STK10, STK38, STMN2, STOM, STX5, SWAP70, SYDE1, SYDE2, TAGAP, TAOK1, TAOK3, TAX1BP3, TEX2, TFRC, TIAM1, TIAM2, TJP2, TMEM59, TMEM87A, TMOD3, TMPO, TNFAIP1, TOR1AIP1, TPM3, TPM4, TRA2B, TRAK1, TRAK2, TRIO, TRIP10, TUBA1B, TWF1, TXNL1, UACA, UBXN11, USP9X, VAMP3, VANGL1, VANGL2, VAPB, VAV1, VAV2, VAV3, VCP, VHL, VIM, VMA22, VRK2, WAS, WASF1, WASF2, WASF3, WASL, WDR11, WDR6, WDR81, WDR91, WHAMM, WIPF1, WIPF2, WIPF3, WWP2, XPO1, YKT6, YWHAB, YWHAE, YWHAG, YWHAH, YWHAQ, YWHAZ, ZAP70, ZNF512B, ZW10, ZWILCH, ZWINT